Candidate Homo sapiens genes, from OCR of the figure and alias matching: FOXO1, RUNX1, APC, BAD, BAX

Caption: Agents acting on hormone signaling to revert drug resistance in CRC. Left, the small molecular inhibitor of specific miRNA (SMIR) AC1MMYR2 represses miR-21, which regulates PTEN expression, thus modulating IGFR signaling pathway and resulting in inhibited drug efflux and induced apoptosis in resistant CRC cells. Right, SD-208 inhibits miR-135b, which controls expression of proteins (including FOXO1 in IR signaling pathway) involved in apoptosis regulation, thus resulting in apoptosis of resistant CRC cells. (↑ = miRNA overexpression) (↓ = miRNA downexpression)
Paper: MicroRNA-Assisted Hormone Cell Signaling in Colorectal Cancer Resistance. Crescenzo Massaro, et al. Cells. 2021 Jan;10(1):39. PMC7823834, F2
Pathway figure: Agents acting on hormone signaling to revert drug resistance in CRC
